EC 2.3.2.2: gamma-glutamyltransferase (BRENDA) (part 9 of 15)
Reaction: a (5-L-glutamyl)-peptide + an amino acid = a peptide + a 5-L-glutamyl amino acid

Protein in Raphanus sativus: studied in [Nakano 2006]
Substrates and products in Raphanus sativus: 5-L-glutamyl-4-nitroanilide + 1-amino-cyclopropane-1-carboxylic acid -> 4-nitroaniline + 5-L-glutamyl-1-amino-cyclopropane-1-carboxylic acid (161% of the activity with Gly-Gly, enzyme form GGT I) [Nakano 2006]; 5-L-glutamyl-4-nitroanilide + 1-amino-cyclopropane-1-carboxylic acid -> 4-nitroaniline + 5-L-glutamyl-1-amino-cyclopropane-1-carboxylic acid (176% of the activity with Gly-Gly, enzyme form GGT II) [Nakano 2006]; 5-L-glutamyl-4-nitroanilide + 1-amino-cyclopropane-1-carboxylic acid -> 4-nitroaniline + 5-L-glutamyl-1-amino-cyclopropane-1-carboxylic acid (8% of the activity with Gly-Gly, enzyme form GGT A) [Nakano 2006]; 5-L-glutamyl-4-nitroanilide + 1-amino-cyclopropane-1-carboxylic acid -> 4-nitroaniline + 5-L-glutamyl-1-amino-cyclopropane-1-carboxylic acid (8% of the activity with Gly-Gly, enzyme form GGT B) [Nakano 2006]; 5-L-glutamyl-4-nitroanilide + Arg -> 4-nitroaniline + 5-L-glutamyl-Arg (124% of the activity with Gly-Gly, enzyme form GGT I) [Nakano 2006]; 5-L-glutamyl-4-nitroanilide + Arg -> 4-nitroaniline + 5-L-glutamyl-Arg (169% of the activity with Gly-Gly, enzyme form GGT II) [Nakano 2006]; 5-L-glutamyl-4-nitroanilide + Arg -> 4-nitroaniline + 5-L-glutamyl-Arg (44% of the activity with Gly-Gly, enzyme form GGT A) [Nakano 2006]; 5-L-glutamyl-4-nitroanilide + Arg -> 4-nitroaniline + 5-L-glutamyl-Arg (44% of the activity with Gly-Gly, enzyme form GGT B) [Nakano 2006]; 5-L-glutamyl-4-nitroanilide + Asp -> 4-nitroaniline + 5-L-glutamyl-Asp (13% of the activity with Gly-Gly, enzyme form GGT A) [Nakano 2006]; 5-L-glutamyl-4-nitroanilide + Asp -> 4-nitroaniline + 5-L-glutamyl-Asp (13% of the activity with Gly-Gly, enzyme form GGT B) [Nakano 2006]; 5-L-glutamyl-4-nitroanilide + Asp -> 4-nitroaniline + 5-L-glutamyl-Asp (140% of the activity with Gly-Gly, enzyme form GGT II) [Nakano 2006]; 5-L-glutamyl-4-nitroanilide + Asp -> 4-nitroaniline + 5-L-glutamyl-Asp (144% of the activity with Gly-Gly, enzyme form GGT I) [Nakano 2006]; 5-L-glutamyl-4-nitroanilide + Cys -> 4-nitroaniline + 5-L-glutamyl-Cys (7% of the activity with Gly-Gly, enzyme form GGT A) [Nakano 2006]; 5-L-glutamyl-4-nitroanilide + Cys -> 4-nitroaniline + 5-L-glutamyl-Cys (7% of the activity with Gly-Gly, enzyme form GGT B) [Nakano 2006]; 5-L-glutamyl-4-nitroanilide + Cys -> 4-nitroaniline + 5-L-glutamyl-Cys (7% of the activity with Gly-Gly, enzyme form GGT I) [Nakano 2006]; 5-L-glutamyl-4-nitroanilide + Cys -> 4-nitroaniline + 5-L-glutamyl-Cys (7% of the activity with Gly-Gly, enzyme form GGT II) [Nakano 2006]
Substrates and products in Raphanus sativus: 5-L-glutamyl-4-nitroanilide + Cys-Gly -> 4-nitroaniline + 5-L-glutamyl-Cys-Gly (15% of the activity with Gly-Gly, enzyme form GGT II) [Nakano 2006]; 5-L-glutamyl-4-nitroanilide + Cys-Gly -> 4-nitroaniline + 5-L-glutamyl-Cys-Gly (16% of the activity with Gly-Gly, enzyme form GGT I) [Nakano 2006]; 5-L-glutamyl-4-nitroanilide + Cys-Gly -> 4-nitroaniline + 5-L-glutamyl-Cys-Gly (36% of the activity with Gly-Gly, enzyme form GGT A) [Nakano 2006]; 5-L-glutamyl-4-nitroanilide + Cys-Gly -> 4-nitroaniline + 5-L-glutamyl-Cys-Gly (36% of the activity with Gly-Gly, enzyme form GGT B) [Nakano 2006]; 5-L-glutamyl-4-nitroanilide + Glu -> 4-nitroaniline + 5-L-glutamyl-Glu (11% of the activity with Gly-Gly, enzyme form GGT II) [Nakano 2006]; 5-L-glutamyl-4-nitroanilide + Glu -> 4-nitroaniline + 5-L-glutamyl-Glu (13% of the activity with Gly-Gly, enzyme form GGT A) [Nakano 2006]; 5-L-glutamyl-4-nitroanilide + Glu -> 4-nitroaniline + 5-L-glutamyl-Glu (13% of the activity with Gly-Gly, enzyme form GGT B) [Nakano 2006]; 5-L-glutamyl-4-nitroanilide + Glu -> 4-nitroaniline + 5-L-glutamyl-Glu (13% of the activity with Gly-Gly, enzyme form GGT I) [Nakano 2006]; 5-L-glutamyl-4-nitroanilide + Gly -> 4-nitroaniline + 5-L-glutamyl-Gly (14% of the activity with Gly-Gly, enzyme form GGT A) [Nakano 2006]; 5-L-glutamyl-4-nitroanilide + Gly -> 4-nitroaniline + 5-L-glutamyl-Gly (14% of the activity with Gly-Gly, enzyme form GGT B) [Nakano 2006]; 5-L-glutamyl-4-nitroanilide + Gly -> 4-nitroaniline + 5-L-glutamyl-Gly (43% of the activity with Gly-Gly, enzyme form GGT II) [Nakano 2006]; 5-L-glutamyl-4-nitroanilide + Gly -> 4-nitroaniline + 5-L-glutamyl-Gly (48% of the activity with Gly-Gly, enzyme form GGT I) [Nakano 2006]; 5-L-glutamyl-4-nitroanilide + Gly-Gly -> 4-nitroaniline + 5-L-glutamyl-Gly-Gly [Nakano 2006]; 5-L-glutamyl-4-nitroanilide + Met -> 4-nitroaniline + 5-L-glutamyl-Met (137% of the activity with Gly-Gly, enzyme form GGT II) [Nakano 2006]; 5-L-glutamyl-4-nitroanilide + Met -> 4-nitroaniline + 5-L-glutamyl-Met (141% of the activity with Gly-Gly, enzyme form GGT I) [Nakano 2006]; 5-L-glutamyl-4-nitroanilide + Met -> 4-nitroaniline + 5-L-glutamyl-Met (43% of the activity with Gly-Gly, enzyme form GGT A) [Nakano 2006]; 5-L-glutamyl-4-nitroanilide + Met -> 4-nitroaniline + 5-L-glutamyl-Met (43% of the activity with Gly-Gly, enzyme form GGT B) [Nakano 2006]; gamma-Glu-Cys + Gly-Gly -> Cys + 5-L-glutamyl-Gly-Gly [Nakano 2006]; GS-bimane + Gly-Gly -> ? (GS-bimane is the conjugate of GSH and monobromobimane) [Nakano 2006]
Substrates and products in Raphanus sativus: GSH + Gly-Gly -> ? [Nakano 2006]; GSSG + Gly-Gly -> ? [Nakano 2006]
Inhibitors (-) in Raphanus sativus: 6-diazo-5-oxo-L-norleucine [Nakano 2006]; acivicin [Nakano 2006]
Ki in Raphanus sativus: 0.016 mM for acivicin (37°C, pH 8.0, enzyme form GGT II) [Nakano 2006]; 0.017 mM for acivicin (37°C, pH 8.0, enzyme form GGT I) [Nakano 2006]; 0.081 mM for 6-diazo-5-oxo-L-norleucine (37°C, pH 8.0, enzyme form GGT I) [Nakano 2006]; 0.085 mM for 6-diazo-5-oxo-L-norleucine (37°C, pH 8.0, enzyme form GGT II) [Nakano 2006]; 0.096 mM for acivicin (37°C, pH 8.0, enzyme form GGT A) [Nakano 2006]; 0.103 mM for acivicin (37°C, pH 8.0, enzyme form GGT B) [Nakano 2006]; 0.47 mM for 6-diazo-5-oxo-L-norleucine (37°C, pH 8.0, enzyme form GGT B) [Nakano 2006]; 0.57 mM for 6-diazo-5-oxo-L-norleucine (37°C, pH 8.0, enzyme form GGT A) [Nakano 2006]
KM in Raphanus sativus: 0.024 mM for 5-L-glutamyl-4-nitroanilide (37°C, pH 8.0, cosubstrate: Gly-Gly, enzyme form GGT II) [Nakano 2006]; 0.032 mM for GSH (37°C, pH 8.0, cosubstrate: Gly-Gly, enzyme form GGT II) [Nakano 2006]; 0.038 mM for GSSG (37°C, pH 8.0, cosubstrate: Gly-Gly, enzyme form GGT I) [Nakano 2006]; 0.038 mM for gamma-Glu-Cys (37°C, pH 8.0, cosubstrate: Gly-Gly, enzyme form GGT II) [Nakano 2006]; 0.042 mM for GSH (37°C, pH 8.0, cosubstrate: Gly-Gly, enzyme form GGT I) [Nakano 2006]; 0.042 mM for GSSG (37°C, pH 8.0, cosubstrate: Gly-Gly, enzyme form GGT II) [Nakano 2006]; 0.046 mM for 5-L-glutamyl-4-nitroanilide (37°C, pH 8.0, cosubstrate: Gly-Gly, enzyme form GGT I) [Nakano 2006]; 0.046 mM for gamma-Glu-Cys (37°C, pH 8.0, cosubstrate: Gly-Gly, enzyme form GGT I) [Nakano 2006]; 0.21 mM for GS-bimane (37°C, pH 8.0, cosubstrate: Gly-Gly, enzyme form GGT I) [Nakano 2006]; 0.22 mM for GS-bimane (37°C, pH 8.0, cosubstrate: Gly-Gly, enzyme form GGT II) [Nakano 2006]; 0.39 mM for GSSG (37°C, pH 8.0, cosubstrate: Gly-Gly, enzyme form GGT B) [Nakano 2006]; 0.41 mM for GS-bimane (37°C, pH 8.0, cosubstrate: Gly-Gly, enzyme form GGT B) [Nakano 2006]; 0.44 mM for GSSG (37°C, pH 8.0, cosubstrate: Gly-Gly, enzyme form GGT A) [Nakano 2006]; 0.47 mM for GS-bimane (37°C, pH 8.0, cosubstrate: Gly-Gly, enzyme form GGT A) [Nakano 2006]; 0.6 mM for GSH (37°C, pH 8.0, cosubstrate: Gly-Gly, enzyme form GGT A) [Nakano 2006]; 0.66 mM for GSH (37°C, pH 8.0, cosubstrate: Gly-Gly, enzyme form GGT B) [Nakano 2006]; 2.3 mM for gamma-Glu-Cys (37°C, pH 8.0, cosubstrate: Gly-Gly, enzyme form GGT B) [Nakano 2006]; 2.4 mM for gamma-Glu-Cys (37°C, pH 8.0, cosubstrate: Gly-Gly, enzyme form GGT A) [Nakano 2006]; 4.3 mM for 5-L-glutamyl-4-nitroanilide (37°C, pH 8.0, cosubstrate: Gly-Gly, enzyme form GGT B) [Nakano 2006]; 4.4 mM for 5-L-glutamyl-4-nitroanilide (37°C, pH 8.0, cosubstrate: Gly-Gly, enzyme form GGT A) [Nakano 2006]
kcat in Raphanus sativus: 11 s-1 for GSH (37°C, pH 8.0, cosubstrate: Gly-Gly, enzyme form GGT A) [Nakano 2006]; 12 s-1 for GSH (37°C, pH 8.0, cosubstrate: Gly-Gly, enzyme form GGT B) [Nakano 2006]; 13 s-1 for gamma-Glu-Cys (37°C, pH 8.0, cosubstrate: Gly-Gly, enzyme form GGT A) [Nakano 2006]; 13 s-1 for gamma-Glu-Cys (37°C, pH 8.0, cosubstrate: Gly-Gly, enzyme form GGT B) [Nakano 2006]; 15 s-1 for 5-L-glutamyl-4-nitroanilide (37°C, pH 8.0, cosubstrate: Gly-Gly, enzyme form GGT I) [Nakano 2006]; 16 s-1 for 5-L-glutamyl-4-nitroanilide (37°C, pH 8.0, cosubstrate: Gly-Gly, enzyme form GGT II) [Nakano 2006]; 20 s-1 for GS-bimane (37°C, pH 8.0, cosubstrate: Gly-Gly, enzyme form GGT B) [Nakano 2006]; 21 s-1 for GS-bimane (37°C, pH 8.0, cosubstrate: Gly-Gly, enzyme form GGT A) [Nakano 2006]; 23 s-1 for GSSG (37°C, pH 8.0, cosubstrate: Gly-Gly, enzyme form GGT A) [Nakano 2006]; 27 s-1 for GSSG (37°C, pH 8.0, cosubstrate: Gly-Gly, enzyme form GGT I) [Nakano 2006]; 30 s-1 for GSSG (37°C, pH 8.0, cosubstrate: Gly-Gly, enzyme form GGT B) [Nakano 2006]; 30 s-1 for gamma-Glu-Cys (37°C, pH 8.0, cosubstrate: Gly-Gly, enzyme form GGT I) [Nakano 2006]; 31 s-1 for GSH (37°C, pH 8.0, cosubstrate: Gly-Gly, enzyme form GGT I) [Nakano 2006]; 31 s-1 for gamma-Glu-Cys (37°C, pH 8.0, cosubstrate: Gly-Gly, enzyme form GGT II) [Nakano 2006]; 32 s-1 for GSH (37°C, pH 8.0, cosubstrate: Gly-Gly, enzyme form GGT II) [Nakano 2006]; 32 s-1 for GSSG (37°C, pH 8.0, cosubstrate: Gly-Gly, enzyme form GGT II) [Nakano 2006]; 33 s-1 for GS-bimane (37°C, pH 8.0, cosubstrate: Gly-Gly, enzyme form GGT I) [Nakano 2006]; 38 s-1 for 5-L-glutamyl-4-nitroanilide (37°C, pH 8.0, cosubstrate: Gly-Gly, enzyme form GGT B) [Nakano 2006]; 39 s-1 for 5-L-glutamyl-4-nitroanilide (37°C, pH 8.0, cosubstrate: Gly-Gly, enzyme form GGT A) [Nakano 2006]; 40 s-1 for GS-bimane (37°C, pH 8.0, cosubstrate: Gly-Gly, enzyme form GGT II) [Nakano 2006]
Specific activity in Raphanus sativus: 0.59 µmol/min/mg (enzyme form GGT I) [Nakano 2006]; 0.59 µmol/min/mg (enzyme form GGT II) [Nakano 2006]; 1.48 µmol/min/mg (enzyme form GGT A) [Nakano 2006]; 1.73 µmol/min/mg (enzyme form GGT B) [Nakano 2006]
Localisation in Raphanus sativus: cell wall (bound to, enzyme form GGT A) [Nakano 2006]; cell wall (bound to, enzyme form GGT B) [Nakano 2006]; soluble (enzyme form GGT I) [Nakano 2006]; soluble (enzyme form GGT II) [Nakano 2006]
Source tissue in Raphanus sativus: cotyledon [Nakano 2006]
Post-translational modification in Raphanus sativus: glycoprotein (enzyme form GGT A) [Nakano 2006]; glycoprotein (enzyme form GGT B) [Nakano 2006]; glycoprotein (enzyme form GGT I) [Nakano 2006]; glycoprotein (enzyme form GGT II) [Nakano 2006]
Subunits in Raphanus sativus: dimer (1 * 42000 + 1 * 21000, enzyme form GGT I, SDS-PAGE) [Nakano 2006]; dimer (1 * 42000 + 1 * 21000, enzyme form GGT II, SDS-PAGE) [Nakano 2006]; monomer (1 * 61000, enzyme form GGT A, SDS-PAGE) [Nakano 2006]; monomer (1 * 61000, enzyme form GGT B, SDS-PAGE) [Nakano 2006]
Molecular weight in Raphanus sativus: 21000 Da (1 * 42000 + 1 * 21000, enzyme form GGT I, SDS-PAGE) [Nakano 2006]; 21000 Da (1 * 42000 + 1 * 21000, enzyme form GGT II, SDS-PAGE) [Nakano 2006]; 42000 Da (1 * 42000 + 1 * 21000, enzyme form GGT I, SDS-PAGE) [Nakano 2006]; 42000 Da (1 * 42000 + 1 * 21000, enzyme form GGT II, SDS-PAGE) [Nakano 2006]; 61000 Da (enzyme form GGT A, gel filtration) [Nakano 2006]; 61000 Da (enzyme form GGT B, gel filtration) [Nakano 2006]; 63000 Da (enzyme form GGT I, gel filtration) [Nakano 2006]; 63000 Da (enzyme form GGT II, gel filtration) [Nakano 2006]
pH optimum in Raphanus sativus: 7.5 (enzyme form GGT I) [Nakano 2006]; 7.5 (enzyme form GGT II) [Nakano 2006]; 7.5-8 (enzyme form GGT A) [Nakano 2006]; 7.5-8 (enzyme form GGT B) [Nakano 2006]
pH range in Raphanus sativus: 6-9 (pH 6.0, about 55% of maximal activity, pH 9.0: about 80% of maximal activity, enzyme form GGT A) [Nakano 2006]; 6-9 (pH 6.0, about 55% of maximal activity, pH 9.0: about 80% of maximal activity, enzyme form GGT B) [Nakano 2006]; 7-9 (pH 7.0, about 50% of maximal activity, pH 9.0: about 80% of maximal activity, enzyme form GGT I) [Nakano 2006]; 7-9 (pH 7.0, about 50% of maximal activity, pH 9.0: about 80% of maximal activity, enzyme form GGT II) [Nakano 2006]
Storage in Raphanus sativus: -20°C or 4°C, activity of enzyme form GGT A is lost within 1 week [Nakano 2006]; -20°C or 4°C, activity of enzyme form GGT B is lost within 1 week [Nakano 2006]; -80°C, stable, enzyme form GGT I [Nakano 2006]; -80°C, stable, enzyme form GGT II [Nakano 2006]
Purification in Raphanus sativus: enzyme form GGT A [Nakano 2006]; enzyme form GGT B [Nakano 2006]; enzyme form GGT I [Nakano 2006]; enzyme form GGT II [Nakano 2006]
Names used in Raphanus sativus: GGT A [Nakano 2006]; GGT I [Nakano 2006]

Protein in Bos taurus: studied in [Hata 1981, Baumrucker 1980, Das 1979, Furukawa 1983, Angeli 2009, Bramanti 2009, Agblor 2013, Hillmann 2016]; Holstein breed [Yasumoto 1978]
Reaction and mechanism in Bos taurus: a (5-L-glutamyl)-peptide + an amino acid = a peptide + a 5-L-glutamyl amino acid (mechanism) [Yasumoto 1978]
Natural substrates and products in Bos taurus: (5-L-glutamyl)-peptide + an amino acid -> peptide + a 5-L-glutamyl amino acid [Agblor 2013]; a (5-L-glutamyl)-peptide + an amino acid -> a peptide + a 5-L-glutamyl amino acid [Hillmann 2016]; quantitation of gamma-glutamyl dipeptides by means of HPLC-MS/MS: quantification of gamma-Glu-Gly, gamma-Glu-Ala, gamma-Glu-Val, gamma-Glu-Thr, gamma-Glu-Asp, gamma-Glu-Lys, gamma-Glu-Glu, gamma-Glu-Trp, gamma-Glu-Leu, gamma-Glu-Ile, gamma-Glu-Gln, gamma-Glu-Met, gamma-Glu-His, gamma-Glu-Phe, and gamma-Glu-Tyr in cheese samples after 13, 24, and 30 months of ripening (PC-13, PC-24, and PC-30), respectively, and in raw and heated cow milk, overview. gamma-Glu-Ala-[13C3] is used as the internal standard. High GGT activity to generate the gamma-GPs and preference for L-phenylalanine and L-methionine as acceptor amino acids are found in raw milk and milk samples heat-treated for 10 min up to a maximum of 65°C. In comparison, GGT activity and SIDL studies performed with inoculated Lactobacillus strains, including Lactobacillus harbinensis and Lactobacillus casei identified in Parmesan cheese (PC) by means of 16S rRNA gene sequencing, do not show any significant GGT activity and unequivocally demonstrate unpasteurized cow milk, rather than microorganisms, as a key factor in gamma-glutamyl dipeptide generation in Parmesan cheese [Hillmann 2016]
Substrates and products in Bos taurus: (5-L-glutamyl)-peptide + acceptor + H+ -> peptide + 5-L-glutamyl amino acid [Hata 1981, Baumrucker 1980, Das 1979]; 5-L-glutamyl-4-nitroanilide + glycylglycine -> 4-nitroaniline + 5-L-glutamylglycylglycine [Hata 1981, Das 1979, Furukawa 1983]; L-Glu-4-nitroanilide + glutathione -> 4-nitroaniline + 5-L-glutamyl-glutathione [Hata 1981, Das 1979, Furukawa 1983]; 5-L-glutamyl-4-nitroanilide + L-glutamine -> 4-nitroaniline + 5-L-glutamyl-L-glutamine [Das 1979, Yasumoto 1978, Furukawa 1983]; 5-L-glutamyl-4-nitroanilide + L-methionine -> 4-nitroaniline + 5-L-glutamyl-L-methionine [Das 1979, Furukawa 1983]; (5-L-glutamyl)-peptide + acceptor + H+ -> peptide + 5-L-glutamyl amino acid (best donor: glutamate) [Yasumoto 1978]; (5-L-glutamyl)-peptide + acceptor + H+ -> peptide + 5-L-glutamyl amino acid (acceptors are amino acids or dipeptides) [Yasumoto 1978]; (5-L-glutamyl)-peptide + acceptor + H+ -> peptide + 5-L-glutamyl amino acid (acceptor specificity, overview) [Yasumoto 1978, Furukawa 1983]; 5-L-glutamyl-4-nitroanilide + (S)-2-aminobutyrate -> 4-nitroaniline + N-[(1S)-1-carboxypropyl]-L-glutamine (beta-enantiomer of aminobutyrate) [Yasumoto 1978]; 5-L-glutamyl-4-nitroanilide + (S)-2-aminobutyrate -> 4-nitroaniline + N-[(1S)-1-carboxypropyl]-L-glutamine (alpha-enantiomer of aminobutyrate) [Yasumoto 1978]; 5-L-glutamyl-4-nitroanilide + 5-L-glutamyl-4-nitroanilide -> 5-L-glutamyl-5-L-glutamyl-4-nitroanilide + 4-nitroaniline [Yasumoto 1978]; 5-L-glutamyl-4-nitroanilide + glycine -> 4-nitroaniline + 5-L-glutamyl-glycine (19% activity the rate of the reaction with glycylglycine, glycyl-tri- to hexapeptides can act as acceptors) [Yasumoto 1978]; 5-L-glutamyl-4-nitroanilide + glycylglycine -> 4-nitroaniline + 5-L-glutamylglycylglycine (best acceptor) [Yasumoto 1978]; 5-L-glutamyl-4-nitroanilide + L-alanine -> 4-nitroaniline + 5-L-glutamyl-L-alanine [Yasumoto 1978, Furukawa 1983]; 5-L-glutamyl-4-nitroanilide + L-glutamate -> 4-nitroaniline + 5-L-glutamyl-L-glutamate [Yasumoto 1978, Furukawa 1983]; 5-L-glutamyl-4-nitroanilide + L-methionine -> 4-nitroaniline + 5-L-glutamyl-L-methionine (best acceptor) [Yasumoto 1978]; 5-L-glutamyl-4-nitroanilide + L-proline -> 4-nitroaniline + 5-L-glutamyl-L-proline [Yasumoto 1978]; 5-L-glutamyl-4-nitroanilide + L-serine -> 4-nitroaniline + 5-L-glutamyl-L-serine [Yasumoto 1978]; (5-L-glutamyl)-peptide + acceptor + H+ -> peptide + 5-L-glutamyl amino acid (Glu-donor is GSH) [Furukawa 1983]; 5-L-glutamyl-4-nitroanilide + L-arginine -> 4-nitroaniline + 5-L-glutamyl-L-arginine [Furukawa 1983]
Substrates and products in Bos taurus: 5-L-glutamyl-4-nitroanilide + L-cysteine -> 4-nitroaniline + 5-L-glutamyl-L-cysteine [Furukawa 1983]; 5-L-glutamyl-4-nitroanilide + L-lysine -> 4-nitroaniline + 5-L-glutamyl-L-lysine [Furukawa 1983]; 5-L-glutamyl-4-nitroanilide + L-phenylalanine -> 4-nitroaniline + 5-L-glutamyl-L-phenylalanine [Furukawa 1983]; L-glutamic acid 5-(3-carboxy-4-nitroanilide) + ? -> ? [Angeli 2009]; S-nitroso-glutathione + glycyl-glycine -> S-nitroso-cysteinylglycine + gamma-L-glutamyl-glycyl-glycine [Angeli 2009, Bramanti 2009]; 1-menaphthylglutathione + glycylglycine -> ? [Agblor 2013]; 2,4-dinitrophenylglutathione + glycylglycine -> ? [Agblor 2013]; 4-methylbiphenylylglutathione + glycylglycine -> ? [Agblor 2013]; 4-nitrobenzylglutathione + glycylglycine -> ? [Agblor 2013]; 5-L-glutamyl-4-nitroanilide + glycylglycine -> 4-nitroaniline + 5-L-glutamyl-glycylglycine [Agblor 2013]; 9-methylanthracenylglutathione + glycylglycine -> ? [Agblor 2013]
Activators (+) in Bos taurus: Maleate (stimulates hydrolase activity) [Yasumoto 1978]
Inhibitors (-) in Bos taurus: Ca2+ (at 0.15 M) [Das 1979]; Maleate [Das 1979]; Mg2+ (at 0.15 M) [Das 1979]; Na+ (0.1 M) [Das 1979]; Acetazolamide Maleate [Yasumoto 1978]; glutathione (complete inhibition) [Furukawa 1983]; L-threonine is a poor gamma-glutamyl acceptor but facilitates the generation of gamma-Glu-Gln-[13C10], whereas L-phenylalanine is a good gamma-glutamyl acceptor but seemed to suppress the generation of gamma-Glu-Gln-[13C10], indicating an inhibitory effect as reported for glutathione [Hillmann 2016]
Ki in Bos taurus: 0.3 mM for glutathione [Furukawa 1983]
KM in Bos taurus: 1.3 mM for L-Glu-4-nitroanilide [Hata 1981]; 10 mM for glycylglycine [Hata 1981]; 1.3 mM for L-Glu-4-nitroanilide (enzyme from ciliary body) [Das 1979]; 0.8 mM for L-Glu-4-nitroanilide (in presence of glycylglycine) [Furukawa 1983]; 1.25 mM for L-Glu-4-nitroanilide (in absence of glycylglycine) [Furukawa 1983]; 0.301 mM for L-glutamic acid 5-(3-carboxy-4-nitroanilide) (pH 8.0, 37°C) [Angeli 2009]; 0.398 mM for S-nitroso-glutathione (pH 8.0, 37°C) [Angeli 2009]; 0.687 mM for glycyl-glycine (pH 8.0, 37°C) [Angeli 2009]; 0.075 mM for 2,4-dinitrophenylglutathione (at pH 8.0 and 37°C) [Agblor 2013]; 0.12 mM for 1-menaphthylglutathione (at pH 8.0 and 37°C) [Agblor 2013]; 0.22 mM for 9-methylanthracenylglutathione (at pH 8.0 and 37°C) [Agblor 2013]; 0.23 mM for 4-methylbiphenylylglutathione (at pH 8.0 and 37°C) [Agblor 2013]; 0.3 mM for 4-nitrobenzylglutathione (at pH 8.0 and 37°C) [Agblor 2013]; 0.74 mM for 5-L-glutamyl-4-nitroanilide (at pH 8.0 and 37°C) [Agblor 2013]
Specific activity in Bos taurus: 407 µmol/min/mg (purified enzyme) [Yasumoto 1978]; 956 µmol/min/mg (purified enzyme) [Furukawa 1983]
Function in Bos taurus: physiological function (gamma-glutamyl dipeptides (gamma-GPs) are responsible for the attractive Kokumi flavor of Parmesan cheese. They are synthesized by gamma-glutamyltransferase (GGT) from milk, most efficiently after 24 months of ripening (PC-24). GGT catalyzes the transfer of the gamma-glutamyl moiety of L-glutamine onto various acceptor amino acids released upon casein proteolysis. Microflora analysis in Parmesan cheese and GGT activity of Lactobacillus strains, overview. High GGT activity to generate the gamma-GPs and preference for L-phenylalanine and L-methionine as acceptor amino acids are found in raw milk and milk samples heat-treated for 10 min up to a maximum of 65°C. In comparison, GGT activity and SIDL studies performed with inoculated Lactobacillus strains, including Lactobacillus harbinensis and Lactobacillus casei identified in Parmesan cheese (PC) by means of 16S rRNA gene sequencing, do not show any significant GGT activity and unequivocally demonstrate unpasteurized cow milk, rather than microorganisms, as a key factor in gamma-glutamyl dipeptide generation in Parmesan cheese) [Hillmann 2016]
Localisation in Bos taurus: extracellular (in milk) [Baumrucker 1980]; membrane (associated with milk-membranes) [Baumrucker 1980]; membrane [Das 1979, Yasumoto 1978, Furukawa 1983]; microsome [Das 1979]; extracellular [Hillmann 2016]
Source tissue in Bos taurus: parotid gland [Hata 1981]; mammary gland (lactating, milk-membranes) [Baumrucker 1980]; milk [Baumrucker 1980, Hillmann 2016]; ciliary body (highest activity) [Das 1979]; iris [Das 1979]; kidney [Das 1979, Bramanti 2009, Agblor 2013]; lens (very low activity) [Das 1979]; retinal pigment epithelium [Das 1979]; colostrum [Yasumoto 1978]; liver [Furukawa 1983]; commercial preparation [Angeli 2009, Bramanti 2009]
Post-translational modification in Bos taurus: glycoprotein [Hata 1981]; glycoprotein (both subunits are glycoproteins) [Baumrucker 1980, Yasumoto 1978]; glycoprotein (sialoglycoprotein) [Das 1979, Yasumoto 1978, Furukawa 1983]; glycoprotein (20% carbohydrate) [Yasumoto 1978]; glycoprotein (rich in carbohydrates) [Furukawa 1983]; glycoprotein (contains neutral and amino sugars and sialic acid) [Furukawa 1983]
Subunits in Bos taurus: dimer (1 * 71000 + 1 * 28000, SDS-PAGE) [Hata 1981]; dimer (1 * 57000 + 1 * 25500, SDS-PAGE) [Baumrucker 1980]; dimer (1 * 55000 + 1 * 25000, SDS-PAGE) [Yasumoto 1978]; dimer (1 * 68000 + 1 * 27000, SDS-PAGE) [Furukawa 1983]
Molecular weight in Bos taurus: 28000 Da (1 * 71000 + 1 * 28000, SDS-PAGE) [Hata 1981]; 71000 Da (1 * 71000 + 1 * 28000, SDS-PAGE) [Hata 1981]; 100000 Da (gel filtration) [Hata 1981]; 25500 Da (1 * 57000 + 1 * 25500, SDS-PAGE) [Baumrucker 1980]; 57000 Da (1 * 57000 + 1 * 25500, SDS-PAGE) [Baumrucker 1980]; 25000 Da (1 * 55000 + 1 * 25000, SDS-PAGE) [Yasumoto 1978]; 55000 Da (1 * 55000 + 1 * 25000, SDS-PAGE) [Yasumoto 1978]; 80000 Da (gel filtration) [Yasumoto 1978]; amino acid composition [Furukawa 1983]; 27000 Da (1 * 68000 + 1 * 27000, SDS-PAGE) [Furukawa 1983]; 68000 Da (1 * 68000 + 1 * 27000, SDS-PAGE) [Furukawa 1983]; 110000 Da (PAGE) [Furukawa 1983]
pH optimum in Bos taurus: pI: 3.63 [Hata 1981]; pI: 3.85 [Yasumoto 1978]; 8.5 (with acceptor glycylglycine) [Yasumoto 1978]; 9 (broad) [Yasumoto 1978]; 9 (without acceptor) [Yasumoto 1978]
pH range in Bos taurus: 7.3-8.5 (about half-maximal activity at pH 7.3, maximal activity at pH 8.5) [Yasumoto 1978]
Temperature optimum in Bos taurus: 37 °C (assay at) [Yasumoto 1978]; 25 °C (assay at) [Furukawa 1983]
Purification in Bos taurus: partial from ciliary body, solubilized with Emulphogene BC720 [Das 1979]
Application in Bos taurus: analysis (analytical method for the selective determination and speciation of S-nitrosoglutathione and its metabolite S-nitrosocysteinylglycine, based on liquid chromatography separation coupled to on-line enzymatic hydrolysis of S-nitrosoglutathione by commercial GGT. The limit of quantitation for S-nitrosoglutathione and S-nitrosocysteinylglycine in plasma ultrafiltrate is 5 nM, with a precision of 1-6% within the 5-1500 nM dynamic linear range. The method is applied to evaluate the recovery of exogenous S-nitrosoglutathione after addition of aliquots to human plasma samples presenting with different total GGT activities. By inhibiting GGT activity in a time-dependent manner, the recovery of S-nitrosoglutathione is inversely correlated with plasmatic levels of endogenous GGT) [Bramanti 2009]
Names used in Bos taurus: gamma-glutamyltranspeptidase [Agblor 2013]; GGT [Agblor 2013, Hillmann 2016]; gamma-glutamyltransferase [Hillmann 2016]

Protein in Ovis aries: studied in [Karkowsky 1976, Zelazo 1976, Allison 1985]
Reaction and mechanism in Ovis aries: a (5-L-glutamyl)-peptide + an amino acid = a peptide + a 5-L-glutamyl amino acid (mechanism) [Karkowsky 1976, Allison 1985]; a (5-L-glutamyl)-peptide + an amino acid = a peptide + a 5-L-glutamyl amino acid (kinetic study) [Karkowsky 1976, Allison 1985]
Natural substrates and products in Ovis aries: (5-L-glutamyl)-peptide + acceptor + H+ -> peptide + 5-L-glutamyl amino acid (involved in amino acid transport systems, processing of mercapturic acids, and in pathways of metabolism of prostaglandins, estrogens and leukotrienes) [Allison 1985]; (5-L-glutamyl)-peptide + acceptor + H+ -> peptide + 5-L-glutamyl amino acid (concurrent reactions: autotranspeptidation with another donor molecule as acceptor, and hydrolase reaction with H2O as acceptor) [Allison 1985]
Substrates and products in Ovis aries: (5-L-glutamyl)-peptide + acceptor + H+ -> peptide + 5-L-glutamyl amino acid (acceptor specificity, overview) [Karkowsky 1976, Zelazo 1976, Allison 1985]; 5-L-glutamyl-4-nitroanilide + H2O => 4-nitroaniline + L-glutamate (hydrolase reaction) [Karkowsky 1976]; glutathione + glutathione -> L-cysteinylglycine + 5-glutamyl-glutathione (autotranspeptidation) [Karkowsky 1976, Allison 1985]; glutathione + H2O -> L-cysteinylglycine + L-glutamate (hydrolase reaction, concurrent to (auto-)transpeptidation) [Karkowsky 1976]; L-alpha-methyl-5-glutamyl-L-alpha-aminobutyrate + acceptor -> L-alpha-methyl-5-glutamyl acceptor + L-2-aminobutyrate (acceptor specificity, overview) [Karkowsky 1976]; L-alpha-methyl-5-glutamyl-L-alpha-aminobutyrate + acceptor -> L-alpha-methyl-5-glutamyl acceptor + L-2-aminobutyrate (hydrolysis in the absence of acceptor, methyl group at alpha-C prevents autotranspeptidation) [Karkowsky 1976]; (5-L-glutamyl)-peptide + acceptor + H+ -> peptide + 5-L-glutamyl amino acid (acceptors are amino acids or dipeptides) [Zelazo 1976, Allison 1985]; (5-L-glutamyl)-peptide + acceptor + H+ -> peptide + 5-L-glutamyl amino acid (donor specificity, overview) [Zelazo 1976]; 5-L-glutamyl-4-nitroanilide + 5-L-glutamyl-4-nitroanilide -> 5-L-glutamyl-5-L-glutamyl-4-nitroanilide + 4-nitroaniline (autotranspeptidation, L- or, to a lesser extent, D-enantiomer) [Zelazo 1976]; 5-L-glutamyl-4-nitroanilide + glycine -> 4-nitroaniline + 5-L-glutamyl-glycine (19% activity the rate of the reaction with glycylglycine, glycyl-tri- to hexapeptides can act as acceptors) [Zelazo 1976]; 5-L-glutamyl-4-nitroanilide + glycylglycine -> 4-nitroaniline + 5-L-glutamylglycylglycine [Zelazo 1976]; 5-L-glutamyl-4-nitroanilide + L-alanine -> 4-nitroaniline + 5-L-glutamyl-L-alanine (L-Ala or D-Ala) [Zelazo 1976]; 5-L-glutamyl-4-nitroanilide + L-arginine -> 4-nitroaniline + 5-L-glutamyl-L-arginine [Zelazo 1976]; 5-L-glutamyl-4-nitroanilide + L-asparagine -> 4-nitroaniline + 5-L-glutamyl-L-asparagine [Zelazo 1976]; 5-L-glutamyl-4-nitroanilide + L-aspartate -> 4-nitroaniline + 5-L-glutamyl-L-aspartate [Zelazo 1976]; 5-L-glutamyl-4-nitroanilide + L-glutamate -> 4-nitroaniline + 5-L-glutamyl-L-glutamate [Zelazo 1976]; 5-L-glutamyl-4-nitroanilide + L-glutamine -> 4-nitroaniline + 5-L-glutamyl-L-glutamine [Zelazo 1976]; 5-L-glutamyl-4-nitroanilide + L-histidine -> 4-nitroaniline + 5-L-glutamyl-L-histidine [Zelazo 1976]; 5-L-glutamyl-4-nitroanilide + L-isoleucine -> 4-nitroaniline + 5-L-glutamyl-L-isoleucine [Zelazo 1976]
Substrates and products in Ovis aries: 5-L-glutamyl-4-nitroanilide + L-leucine -> 4-nitroaniline + 5-L-glutamyl-L-leucine [Zelazo 1976]; 5-L-glutamyl-4-nitroanilide + L-lysine -> 4-nitroaniline + 5-L-glutamyl-L-lysine [Zelazo 1976]; 5-L-glutamyl-4-nitroanilide + L-methionine -> 4-nitroaniline + 5-L-glutamyl-L-methionine (44% the rate of the reaction with glycylglycine, L-Met or D-Met) [Zelazo 1976]; 5-L-glutamyl-4-nitroanilide + L-phenylalanine -> 4-nitroaniline + 5-L-glutamyl-L-phenylalanine [Zelazo 1976]; 5-L-glutamyl-4-nitroanilide + L-valine -> 4-nitroaniline + 5-L-glutamyl-L-valine [Zelazo 1976]; glutathione + acceptor <=> cysteinylglycine + 5-L-glutamyl-acceptor [Zelazo 1976]; glutathione + glutathione <=> L-cysteinylglycine + 5-glutamyl-glutathione (autotranspeptidation) [Zelazo 1976]; glutathione + H2O => L-cysteinylglycine + L-glutamate (hydrolase reaction, concurrent to (auto-)transpeptidation) [Zelazo 1976]; (5-L-glutamyl)-peptide + acceptor + H+ -> peptide + 5-L-glutamyl amino acid (stereospecificity) [Allison 1985]; (5-L-glutamyl)-peptide + acceptor + H+ -> peptide + 5-L-glutamyl amino acid (concurrent reaction: hydrolase reaction with H2O as acceptor) [Allison 1985]; (5-L-glutamyl)-peptide + acceptor + H+ -> peptide + 5-L-glutamyl amino acid (concurrent reaction: autotranspeptidation with another donor molecule as acceptor) [Allison 1985]; (5-L-glutamyl)-peptide + acceptor + H+ -> peptide + 5-L-glutamyl amino acid (Glu-donor is GSH) [Allison 1985]; (5-L-glutamyl)-peptide + acceptor + H+ -> peptide + 5-L-glutamyl amino acid (donor: glutathione disulfide) [Allison 1985]; 5-L-glutamyl-4-nitroanilide + L-cysteinylglycine -> 4-nitroaniline + glutathione [Allison 1985]; glutathione + acceptor -> cysteinylglycine + 5-L-glutamyl-acceptor [Allison 1985]; glutathione + L-cysteinylglycine -> L-cysteinylglycine + glutathione [Allison 1985]; the donor substrate determines the acceptor specificity [Allison 1985]
Metals and ions in Ovis aries: Ca2+ (no effect) [Karkowsky 1976]; K+ (no effect) [Karkowsky 1976]; Mg2+ (no effect) [Karkowsky 1976]; not affected by Co2+ and Ni2+ [Karkowsky 1976]; Na+ (no effect) [Karkowsky 1976]; Ca2+ (activation, transpeptidase) [Zelazo 1976]; Ca2+ (not hydrolase) [Zelazo 1976]; K+ (activation, transpeptidase) [Zelazo 1976]; K+ (not hydrolase) [Zelazo 1976]; Li+ (activation) [Zelazo 1976]; Mg2+ (activation, transpeptidase) [Zelazo 1976]; Mg2+ (not hydrolase) [Zelazo 1976]; Na+ (activation, transpeptidase) [Zelazo 1976]; Na+ (not hydrolase) [Zelazo 1976]
Activators (+) in Ovis aries: Maleate (1.6fold) [Karkowsky 1976]; no effect by phthalate, pyruvate and fumarate [Karkowsky 1976]; hippurate (stimulates hydrolase reaction, inhibits transpeptidation) [Allison 1985]; Maleate [Allison 1985]
Inhibitors (-) in Ovis aries: 5,5'-dithiobis(2-nitrobenzoate) [Karkowsky 1976]; Ca2+ (no inhibition) [Karkowsky 1976]; Co2+ (not affected) [Karkowsky 1976]; EDTA (weak) [Karkowsky 1976]; iodoacetamide [Karkowsky 1976]; iodoacetate (weak) [Karkowsky 1976]; Mg2+ (no inhibition) [Karkowsky 1976]; not affected by Ni2+, K+, phtalate, pyruvate and fumarate [Karkowsky 1976]; N-ethylmaleimide [Karkowsky 1976]; Na+ (not affected) [Karkowsky 1976]; p-chloromercuribenzoate [Karkowsky 1976]; 5,5'-dithiobis(2-nitrobenzoate) (no inhibition) [Allison 1985]; 5-glutamylhydrazones [Allison 1985]; 5-L-glutamyl-2-(2-carboxyphenyl)hydrazine (i.e. anthglutin, strong, isolated from Penicillium oxalicum) [Allison 1985]; 6-diazo-5-oxo-L-norleucine [Allison 1985]; Acetazolamide Maleate [Allison 1985]; Bromocresol green [Allison 1985]; iodoacetamide (irreversible) [Allison 1985]; L- or D-Serine/borate (formation of a tetrahedral complex at the active site) [Allison 1985]; L-(alphaS,5S)-alpha-Amino-3-chloro-4,5-dihydro-5-isoxazole acetic acid [Allison 1985]; L-azaserine [Allison 1985]; N-ethylmaleimide (weak) [Allison 1985]; p-chloromercuribenzoate (no inhibition) [Allison 1985]; phenylhydrazides [Allison 1985]; Sulfobromophthalein derivatives [Allison 1985]; Sulfophthalein derivatives [Allison 1985]
KM in Ovis aries: kinetic study [Karkowsky 1976, Allison 1985]; 2.9 mM for L-alpha-methyl-5-glutamyl-L-alpha-aminobutyrate (hydrolase reaction) [Karkowsky 1976]
Specific activity in Ovis aries: 510 µmol/min/mg (purified enzyme, without acceptor) [Zelazo 1976]
Localisation in Ovis aries: brush border (kidney) [Zelazo 1976]; membrane [Zelazo 1976]
Source tissue in Ovis aries: kidney [Karkowsky 1976, Allison 1985]; kidney (cortex) [Zelazo 1976]; kidney (brush border of convoluted tubules) [Zelazo 1976]
Subunits in Ovis aries: dimer (1 * 65000 + 1 * 27000, SDS-PAGE, 8 M urea-PAGE) [Zelazo 1976]
Molecular weight in Ovis aries: 27000 Da (1 * 65000 + 1 * 27000, SDS-PAGE, 8 M urea-PAGE) [Zelazo 1976]; 65000 Da (1 * 65000 + 1 * 27000, SDS-PAGE, 8 M urea-PAGE) [Zelazo 1976]; 90000 Da (PAGE in 8 M urea, after cross-linkage of subunits with dimethylsuberimidate) [Zelazo 1976]
pH optimum in Ovis aries: 8.8 (transpeptidation) [Zelazo 1976]; 9.5 (hydrolase reaction) [Zelazo 1976]
Temperature optimum in Ovis aries: 37 °C (assay at) [Karkowsky 1976, Zelazo 1976, Allison 1985]

References:
[Hata 1981] Hata, K.; Hayakawa, M.; Abiko, Y.; Takiguchi, H. Purification and properties of gamma-glutamyl transpeptidase from bovine parotid gland (1981), Int. J. Biochem., 13, 681-692.
[Baumrucker 1980] Baumrucker, C.R. Purification and identification of gamma-glutamyl transpeptidase of milk membranes (1980), J. Dairy Sci., 63, 49-54.
[Das 1979] Das, N.D.; Shichi, H. gamma-Glutamyl transpeptidase of bovine ciliary body: purification and properties (1979), Exp. Eye Res., 29, 109-121.
[Yasumoto 1978] Yasumoto, K.; Iwami, K.; Fushiki, T.; Mitsuda, H. Purification and enzymatic properties of gamma-glutamyltransferase from bovine colostrum (1978), J. Biochem., 84, 1227-1236.
[Furukawa 1983] Furukawa, M.; Higashi, T.; Tateishi, N.; Ochi, K.; Sakamoto, Y. Purification and properties of bovine liver gamma-glutamyltransferase (1983), J. Biochem., 93, 839-846.
[Karkowsky 1976] Karkowsky, A.M.; Bergamini, M.V.W.; Orlowski, M. Kinetic studies of sheep kidney gamma-glutamyl transpeptidase (1976), J. Biol. Chem., 251, 4736-4743.
[Zelazo 1976] Zelazo, P.; Orlowski, M. gamma-Glutamyl transpeptidase of sheep-kidney cortex. Isolation, catalytic properties and dissociation into two polypeptide chains (1976), Eur. J. Biochem., 61, 147-155.
[Allison 1985] Allison, D. gamma-Glutamyl transpeptidase: kinetics and mechanism (1985), Methods Enzymol., 113, 419-437.
[Nakano 2006] Nakano, Y.; Okawa, S.; Yamauchi, T.; Koizumi, Y.; Sekiya, J. Purification and properties of soluble and bound gamma-glutamyltransferases from radish cotyledon (2006), Biosci. Biotechnol. Biochem., 70, 369-376.
[Angeli 2009] Angeli, V.; Tacito, A.; Paolicchi, A.; Barsacchi, R.; Franzini, M.; Baldassini, R.; Vecoli, C.; Pompella, A.; Bramanti, E. A kinetic study of gamma-glutamyltransferase (GGT)-mediated S-nitrosoglutathione catabolism (2009), Arch. Biochem. Biophys., 481, 191-196.
[Bramanti 2009] Bramanti, E.; Angeli, V.; Franzini, M.; Vecoli, C.; Baldassini, R.; Paolicchi, A.; Barsacchi, R.; Pompella, A. Exogenous vs. endogenous gamma-glutamyltransferase activity: Implications for the specific determination of S-nitrosoglutathione in biological samples (2009), Arch. Biochem. Biophys., 487, 146-152.
[Agblor 2013] Agblor, A.A.; Josephy, P.D. Donor substrate specificity of bovine kidney gamma-glutamyltransferase (2013), Chem. Biol. Interact., 203, 480-485.
[Hillmann 2016] Hillmann, H.; Behr, J.; Ehrmann, M.; Vogel, R.; Hofmann, T. Formation of Kokumi-enhancing gamma-glutamyl dipeptides in Parmesan cheese by means of gamma-glutamyltransferase activity and stable isotope double-labeling studies (2016), J. Agric. Food Chem., 64, 1784-1793 .